Relations between molecules in a Homo sapiens pathway from PathBank.
These relations were computed from reaction records, so a cited paper may support only one of the underlying steps.

- histamine affects HRH1 [PMID 2419744, 11238657, 12147327, 16354729, 18360087, 23333628].
- 1-phosphatidyl-1D-myo-inositol 4,5-bisphosphate is consumed under control of PLCB1 [PMID 11672421, 11752597, 15219998, 15343367, 17376402].
- 1-phosphatidyl-1D-myo-inositol 4,5-bisphosphate is used to produce 1D-myo-inositol 1,4,5-trisphosphate [PMID 7486687, 10579907, 11399424, 11672421, 11752597, 13678960 and 5 more]; 1,2-diacyl-sn-glycerol.
- PLCB1 controls production of 1D-myo-inositol 1,4,5-trisphosphate [PMID 1319997, 1328213, 1708307, 2558572, 3144974, 7683662 and 35 more]; 1,2-diacyl-sn-glycerol [PMID 1333955, 1374290, 1376928, 1599430, 1644792, 1705565 and 20 more].
- ITPR1 controls transport of the chemical calcium(2+) [PMID 1693919, 11413485, 12471263, 15545263, 16920709, 17429043 and 5 more].
- Found in complexes with one another: GNAQ, GNB1, GNG2, HRH1 [PMID 7972043, 9238069, 10518015, 15004227, 15782186, 16099817 and 3 more].
- GNAQ interacts with PLCB1 [PMID 11753430, 12193606, 16754659].
- NFKB1 interacts with PRKCB.

Genes (8): GNAQ, GNB1, GNG2, HRH1, ITPR1, NFKB1, PLCB1, PRKCB
Small molecules (5): 1,2-diacyl-sn-glycerol; 1-phosphatidyl-1D-myo-inositol 4,5-bisphosphate; 1D-myo-inositol 1,4,5-trisphosphate; calcium(2+); histamine

Pathway: Chlorphenoxamine H1-Antihistamine Action